SynGO synapse annotation of Strn4
Organism: Rattus norvegicus
Type: Gene Ontology causal activity model
Rationale: Figure 5: shRNA knockdown of STRN4 in 15DIV hippocampal neurons resulted in the specific loss of mushroom spines, but not thin/stubby spines or filopodia. Figure 7: "To confirm the loss of mushroom spines that contain excitatory synapses, hippocampal neurons were co-transfected with the expression construct of PSD-95 intrabody to label the endogenous PSD-95 clusters (44), followed by SIM imaging. Knockdown of STRN4 significantly reduced the number of PSD-95-containing mushroom spines" Figure 6: "We found that STRN4 interacted with the catalytic subunit of PP2A, and this interaction was abolished by the STRN4 mutant that harbored the R116S/ R117E mutations (Fig. 6F). Next, RNAi-resistant wild-type or the PP2A-binding-deficient R116S/R117E mutant was introduced together with STRN4-shRNA into hippocampal neurons, and the effect on spine morphology of the transfected neurons was examined. Although co-expression of wild-type STRN4 reversed the loss of mushroom spines induced by the shRNA, the PP2A-binding-deficient STRN4 mutant failed to rescue the spine defects. Furthermore, compared with wildtype STRN4, co-expression of the PP2A-binding-deficient STRN4 mutant resulted in the formation of more filopodia (Fig. 7, A and B)." authors conclude; "Taken together, our findings collectively indicate that the tight regulation of PP2A by STRN4 in the STRIPAK complex is critical to govern dendritic spine morphology". Experimental description: M&M: "Primary hippocampal neurons and cortical neurons were prepared from embryonic day 18-19 embryos of Sprague-Dawley rats according to a previous study" antibody: rat STRN4 (NeuroMab) human STRN4 (Abcam)

Annotated activities:
1. activity of Strn4 [PMID 28442576]
   part of: regulation of modification of postsynaptic structure (occurs in glutamatergic synapse (part of hippocampal formation)) [PMID 28442576]

Gene products: Strn4